Type: small molecule
Organism: Homo sapiens

Targets:
1. [this small molecule] up-regulates the quantity of L-selenocysteine zwitterion (small molecule) as its precursor. PMID 19961860

Regulator: L-selenocystathionine zwitterion
Identifier: CHEBI:62226